A KEGG ortholog group

## Pathways
- Axon guidance (map04360)

## Functional classification
- KEGG Orthology (KO) > Brite Hierarchies > Protein families: signaling and cellular processes > CD molecules
- CD molecules > Proteins

This ortholog is plexin C.
KEGG ortholog K06572
Symbol: PLXNC, CD232

## Genes in model organisms
- Homo sapiens (human): PLXNC1
- Mus musculus (house mouse): Plxnc1
- Rattus norvegicus (rat): Plxnc1
- Danio rerio (zebrafish): 108183547, plxnc1

## References
- Comeau MR et al. A poxvirus-encoded semaphorin induces cytokine production from monocytes and binds to a novel cellular semaphorin receptor, VESPR. Immunity 8:473-82 (1998) PMID:9586637
- Walzer T et al. Plexin C1 engagement on mouse dendritic cells by viral semaphorin A39R induces actin cytoskeleton rearrangement and inhibits integrin-mediated adhesion and chemokine-induced migration. J Immunol 174:51-9 (2005) PMID:15611227
